Whole New Comprehension about ncRNA-Encoded Peptides/Proteins in Cancers
A Whole New Comprehension about ncRNA-Encoded Peptides/Proteins in Cancers. Qinnan Chen, et al. Cancers (Basel). 2022 Nov;14(21):5196. PMC9654040, F2

NcRNA-encoded peptides/proteins regulated signal transduction. (a) β-Catenin-370aa and AXIN1-295aa competitively bound to component(GSK-3β, APC) in destruction complex to activate Wnt/β-catenin pathway, promoting proliferation and metastasis in HCC and GC. (b) CIP2A-BP competitively bound to CIP2A, prohibiting p-AKT and TNBC metastasis; HER2-103 induced EGFR/HER3 homo/heterodimer formation and downregulated PI3K/AKT activation, promoting proliferation and invasion in TNBC; AKT3-174aa combine with PDK1 to stimulate p-AKT activation, prohibiting proliferation in GBM. (c) MAPK1-109aa and SMIM30 interacted with MEK1, SRC/YES1 to regulate MAPK signaling, influencing proliferation and metastasis in GC and HCC; ASK1-272aa competitively boundto AKT1 to activate ASK1/JNK/p38 signaling, promoting apoptosis in LAUD.

Possible Homo sapiens genes, matched automatically to the figure's text: CTNNB1, NDUFA13, GSK3B, GC, APC, CIP2A, EGFR, PDK1, SRC
